phosphatidylglycerol biosynthesis II

Organism: Mus musculus
Source: MouseCyc (gene list; steps from MetaCyc)

Reaction steps:
[CDP-diacylglycerol biosynthesis I]
1. glycerone phosphate + NAD(P)H + H+ => sn-glycerol 3-phosphate + NAD(P)+ (EC 1.1.1.94; GLYC3PDEHYDROGBIOSYN-RXN)
2. an acyl-CoA + sn-glycerol 3-phosphate => a 2-lysophosphatidate + coenzyme A (EC 2.3.1.15; RXN-1381)
3. an acyl-CoA + a 2-lysophosphatidate => a phosphatidate + coenzyme A (EC 2.3.1.51; RXN-1623)
4. CTP + a phosphatidate + H+ => a CDP-diacylglycerol + diphosphate (EC 2.7.7.41; CDPDIGLYSYN-RXN)
5. a CDP-diacylglycerol + sn-glycerol 3-phosphate => CMP + a phosphatidylglycerophosphate + H+ (EC 2.7.8.5; PHOSPHAGLYPSYN-RXN)
6. a phosphatidylglycerophosphate + H2O => a phosphatidylglycerol + phosphate (EC 3.1.3.27; PGPPHOSPHA-RXN)

Genes (14): Gpat2, Gpam, Lclat1, Gpat3, Agpat1, Agpat4, Agpat3, Agpat5, Gpat4, Agpat2, Lpcat4, Cds1, Cds2, Pgs1

Identifier: PWY4FS-8
Pathway class: Phosphatidylglycerol Biosynthesis
Sub-pathways: CDP-diacylglycerol biosynthesis I
Expected taxonomic range: Eukaryota; Bacteria
References: PMID 16774646

Summary (from the reference record of this pathway):
Phosphatidylglycerol is the only phospholipid found in chloroplast thylakoids, and is critical for the structural and functional integrity of the thylakoid membranes.

The acyl donors for the two acyltransferase reactions leading to the formation of a 1,2-diacyl-sn-glycerol 3-phosphate, the precursor of phosphatidylglycerol, can be either an acyl-ACP or an acyl-CoA, depending on the location of the pathway. In plants the biosynthesis of phosphatidylglycerol can occur at three subcellular locations - chloroplast, mitochondrion and ER. In the plastid (see phosphatidylglycerol biosynthesis I (plastidic)), phosphatidylglycerol is assembled de novo from the newly synthesized fatty acids, and acyl-ACPs are the acyl donors [PMID 16774646]. In the non-plastidic pathway depicted here acyl-CoA are used as the acyl-donor [Moore82].
